Curated chemical-gene interactions, Comparative Toxicogenomics Database (part 2 of 3)
Organism: Homo sapiens

- Vehicle Emissions promotes the reaction [the compound affects the expression of DNAJB9 mRNA] (PMID 17655762)
- the compound promotes the reaction [Particulate Matter affects the expression of DNAJC7 mRNA] (PMID 17655762)
- the compound promotes the reaction [Vehicle Emissions affects the expression of DNAJC7 mRNA] (PMID 17655762)
- Particulate Matter promotes the reaction [the compound affects the expression of DNAJC7 mRNA] (PMID 17655762)
- Vehicle Emissions promotes the reaction [the compound affects the expression of DNAJC7 mRNA] (PMID 17655762)
- the compound promotes the reaction [Particulate Matter affects the expression of DUSP1 mRNA] (PMID 17655762)
- the compound promotes the reaction [Vehicle Emissions affects the expression of DUSP1 mRNA] (PMID 17655762)
- Particulate Matter promotes the reaction [the compound affects the expression of DUSP1 mRNA] (PMID 17655762)
- Vehicle Emissions promotes the reaction [the compound affects the expression of DUSP1 mRNA] (PMID 17655762)
- the compound promotes the reaction [Particulate Matter affects the expression of ERBIN mRNA] (PMID 17655762)
- the compound promotes the reaction [Vehicle Emissions affects the expression of ERBIN mRNA] (PMID 17655762)
- Particulate Matter promotes the reaction [the compound affects the expression of ERBIN mRNA] (PMID 17655762)
- Vehicle Emissions promotes the reaction [the compound affects the expression of ERBIN mRNA] (PMID 17655762)
- the compound promotes the reaction [Particulate Matter affects the expression of ERP29 mRNA] (PMID 17655762)
- the compound promotes the reaction [Vehicle Emissions affects the expression of ERP29 mRNA] (PMID 17655762)
- Particulate Matter promotes the reaction [the compound affects the expression of ERP29 mRNA] (PMID 17655762)
- Vehicle Emissions promotes the reaction [the compound affects the expression of ERP29 mRNA] (PMID 17655762)
- the compound promotes the reaction [Particulate Matter affects the expression of ERP44 mRNA] (PMID 17655762)
- the compound promotes the reaction [Vehicle Emissions affects the expression of ERP44 mRNA] (PMID 17655762)
- Particulate Matter promotes the reaction [the compound affects the expression of ERP44 mRNA] (PMID 17655762)
- Vehicle Emissions promotes the reaction [the compound affects the expression of ERP44 mRNA] (PMID 17655762)
- the compound promotes the reaction [Particulate Matter affects the expression of FAF1 mRNA] (PMID 17655762)
- the compound promotes the reaction [Vehicle Emissions affects the expression of FAF1 mRNA] (PMID 17655762)
- Particulate Matter promotes the reaction [the compound affects the expression of FAF1 mRNA] (PMID 17655762)
- Vehicle Emissions promotes the reaction [the compound affects the expression of FAF1 mRNA] (PMID 17655762)
- the compound promotes the reaction [Particulate Matter affects the expression of FCGRT mRNA] (PMID 17655762)
- the compound promotes the reaction [Vehicle Emissions affects the expression of FCGRT mRNA] (PMID 17655762)
- Particulate Matter promotes the reaction [the compound affects the expression of FCGRT mRNA] (PMID 17655762)
- Vehicle Emissions promotes the reaction [the compound affects the expression of FCGRT mRNA] (PMID 17655762)
- the compound promotes the reaction [Particulate Matter affects the expression of FERMT2 mRNA] (PMID 17655762)
- the compound promotes the reaction [Vehicle Emissions affects the expression of FERMT2 mRNA] (PMID 17655762)
- Particulate Matter promotes the reaction [the compound affects the expression of FERMT2 mRNA] (PMID 17655762)
- Vehicle Emissions promotes the reaction [the compound affects the expression of FERMT2 mRNA] (PMID 17655762)
- the compound promotes the reaction [Particulate Matter affects the expression of FKBP4 mRNA] (PMID 17655762)
- the compound promotes the reaction [Vehicle Emissions affects the expression of FKBP4 mRNA] (PMID 17655762)
- Particulate Matter promotes the reaction [the compound affects the expression of FKBP4 mRNA] (PMID 17655762)
- Vehicle Emissions promotes the reaction [the compound affects the expression of FKBP4 mRNA] (PMID 17655762)
- the compound promotes the reaction [Particulate Matter affects the expression of FLRT2 mRNA] (PMID 17655762)
- the compound promotes the reaction [Vehicle Emissions affects the expression of FLRT2 mRNA] (PMID 17655762)
- Particulate Matter promotes the reaction [the compound affects the expression of FLRT2 mRNA] (PMID 17655762)
- Vehicle Emissions promotes the reaction [the compound affects the expression of FLRT2 mRNA] (PMID 17655762)
- the compound promotes the reaction [Particulate Matter affects the expression of FN1 mRNA] (PMID 17655762)
- the compound promotes the reaction [Vehicle Emissions affects the expression of FN1 mRNA] (PMID 17655762)
- Particulate Matter promotes the reaction [the compound affects the expression of FN1 mRNA] (PMID 17655762)
- Vehicle Emissions promotes the reaction [the compound affects the expression of FN1 mRNA] (PMID 17655762)
- the compound promotes the reaction [Particulate Matter affects the expression of FTH1 mRNA] (PMID 17655762)
- the compound promotes the reaction [Vehicle Emissions affects the expression of FTH1 mRNA] (PMID 17655762)
- Particulate Matter promotes the reaction [the compound affects the expression of FTH1 mRNA] (PMID 17655762)
- Vehicle Emissions promotes the reaction [the compound affects the expression of FTH1 mRNA] (PMID 17655762)
- the compound promotes the reaction [Particulate Matter affects the expression of GADD45A mRNA] (PMID 17655762)
- the compound promotes the reaction [Vehicle Emissions affects the expression of GADD45A mRNA] (PMID 17655762)
- Particulate Matter promotes the reaction [the compound affects the expression of GADD45A mRNA] (PMID 17655762)
- Vehicle Emissions promotes the reaction [the compound affects the expression of GADD45A mRNA] (PMID 17655762)
- the compound promotes the reaction [Particulate Matter affects the expression of GADD45B mRNA] (PMID 17655762)
- the compound promotes the reaction [Vehicle Emissions affects the expression of GADD45B mRNA] (PMID 17655762)
- Particulate Matter promotes the reaction [the compound affects the expression of GADD45B mRNA] (PMID 17655762)
- Vehicle Emissions promotes the reaction [the compound affects the expression of GADD45B mRNA] (PMID 17655762)
- the compound promotes the reaction [Particulate Matter affects the expression of GNE mRNA] (PMID 17655762)
- the compound promotes the reaction [Vehicle Emissions affects the expression of GNE mRNA] (PMID 17655762)
- Particulate Matter promotes the reaction [the compound affects the expression of GNE mRNA] (PMID 17655762)
- Vehicle Emissions promotes the reaction [the compound affects the expression of GNE mRNA] (PMID 17655762)
- the compound promotes the reaction [Particulate Matter affects the expression of HERPUD1 mRNA] (PMID 17655762)
- the compound promotes the reaction [Vehicle Emissions affects the expression of HERPUD1 mRNA] (PMID 17655762)
- Particulate Matter promotes the reaction [the compound affects the expression of HERPUD1 mRNA] (PMID 17655762)
- Vehicle Emissions promotes the reaction [the compound affects the expression of HERPUD1 mRNA] (PMID 17655762)
- the compound promotes the reaction [Particulate Matter affects the expression of HLA-C mRNA] (PMID 17655762)
- the compound promotes the reaction [Vehicle Emissions affects the expression of HLA-C mRNA] (PMID 17655762)
- Particulate Matter promotes the reaction [the compound affects the expression of HLA-C mRNA] (PMID 17655762)
- Vehicle Emissions promotes the reaction [the compound affects the expression of HLA-C mRNA] (PMID 17655762)
- the compound promotes the reaction [Particulate Matter affects the expression of HMOX1 mRNA] (PMID 17655762)
- the compound promotes the reaction [Particulate Matter results in increased expression of HMOX1 protein] (PMID 17655762)
- the compound promotes the reaction [Vehicle Emissions affects the expression of HMOX1 mRNA] (PMID 17655762)
- the compound promotes the reaction [Vehicle Emissions results in increased expression of HMOX1 protein] (PMID 17655762)
- Particulate Matter promotes the reaction [the compound affects the expression of HMOX1 mRNA] (PMID 17655762)
- Particulate Matter promotes the reaction [the compound results in increased expression of HMOX1 protein] (PMID 17655762)
- Vehicle Emissions promotes the reaction [the compound affects the expression of HMOX1 mRNA] (PMID 17655762)
- Vehicle Emissions promotes the reaction [the compound results in increased expression of HMOX1 protein] (PMID 17655762)
- the compound promotes the reaction [Particulate Matter affects the expression of HPSE mRNA] (PMID 17655762)
- the compound promotes the reaction [Vehicle Emissions affects the expression of HPSE mRNA] (PMID 17655762)
- Particulate Matter promotes the reaction [the compound affects the expression of HPSE mRNA] (PMID 17655762)
- Vehicle Emissions promotes the reaction [the compound affects the expression of HPSE mRNA] (PMID 17655762)
- the compound promotes the reaction [Particulate Matter affects the expression of HSP90AA1 mRNA] (PMID 17655762)
- the compound promotes the reaction [Vehicle Emissions affects the expression of HSP90AA1 mRNA] (PMID 17655762)
- Particulate Matter promotes the reaction [the compound affects the expression of HSP90AA1 mRNA] (PMID 17655762)
- Vehicle Emissions promotes the reaction [the compound affects the expression of HSP90AA1 mRNA] (PMID 17655762)
- the compound promotes the reaction [Particulate Matter affects the expression of HSP90AB1 mRNA] (PMID 17655762)
- the compound promotes the reaction [Vehicle Emissions affects the expression of HSP90AB1 mRNA] (PMID 17655762)
- Particulate Matter promotes the reaction [the compound affects the expression of HSP90AB1 mRNA] (PMID 17655762)
- Vehicle Emissions promotes the reaction [the compound affects the expression of HSP90AB1 mRNA] (PMID 17655762)
- the compound promotes the reaction [Particulate Matter affects the expression of HSPA1A mRNA] (PMID 17655762)
- the compound promotes the reaction [Vehicle Emissions affects the expression of HSPA1A mRNA] (PMID 17655762)
- Particulate Matter promotes the reaction [the compound affects the expression of HSPA1A mRNA] (PMID 17655762)
- Vehicle Emissions promotes the reaction [the compound affects the expression of HSPA1A mRNA] (PMID 17655762)
- the compound promotes the reaction [Particulate Matter affects the expression of HSPA1B mRNA] (PMID 17655762)
- the compound promotes the reaction [Vehicle Emissions affects the expression of HSPA1B mRNA] (PMID 17655762)
- Particulate Matter promotes the reaction [the compound affects the expression of HSPA1B mRNA] (PMID 17655762)
- Vehicle Emissions promotes the reaction [the compound affects the expression of HSPA1B mRNA] (PMID 17655762)
- the compound promotes the reaction [Particulate Matter affects the expression of HSPA4L mRNA] (PMID 17655762)
- the compound promotes the reaction [Vehicle Emissions affects the expression of HSPA4L mRNA] (PMID 17655762)
- Particulate Matter promotes the reaction [the compound affects the expression of HSPA4L mRNA] (PMID 17655762)
- Vehicle Emissions promotes the reaction [the compound affects the expression of HSPA4L mRNA] (PMID 17655762)
- the compound promotes the reaction [Particulate Matter affects the expression of HSPA8 mRNA] (PMID 17655762)
- the compound promotes the reaction [Vehicle Emissions affects the expression of HSPA8 mRNA] (PMID 17655762)
- Particulate Matter promotes the reaction [the compound affects the expression of HSPA8 mRNA] (PMID 17655762)
- Vehicle Emissions promotes the reaction [the compound affects the expression of HSPA8 mRNA] (PMID 17655762)
- the compound promotes the reaction [Particulate Matter affects the expression of HSPB1 mRNA] (PMID 17655762)
- the compound promotes the reaction [Vehicle Emissions affects the expression of HSPB1 mRNA] (PMID 17655762)
- Particulate Matter promotes the reaction [the compound affects the expression of HSPB1 mRNA] (PMID 17655762)
- Vehicle Emissions promotes the reaction [the compound affects the expression of HSPB1 mRNA] (PMID 17655762)
- the compound promotes the reaction [Particulate Matter affects the expression of HSPD1 mRNA] (PMID 17655762)
- the compound promotes the reaction [Vehicle Emissions affects the expression of HSPD1 mRNA] (PMID 17655762)
- Particulate Matter promotes the reaction [the compound affects the expression of HSPD1 mRNA] (PMID 17655762)
- Vehicle Emissions promotes the reaction [the compound affects the expression of HSPD1 mRNA] (PMID 17655762)
- the compound promotes the reaction [Particulate Matter affects the expression of HSPE1 mRNA] (PMID 17655762)
- the compound promotes the reaction [Vehicle Emissions affects the expression of HSPE1 mRNA] (PMID 17655762)
- Particulate Matter promotes the reaction [the compound affects the expression of HSPE1 mRNA] (PMID 17655762)
- Vehicle Emissions promotes the reaction [the compound affects the expression of HSPE1 mRNA] (PMID 17655762)
- the compound promotes the reaction [Particulate Matter affects the expression of IER3 mRNA] (PMID 17655762)
- the compound promotes the reaction [Vehicle Emissions affects the expression of IER3 mRNA] (PMID 17655762)
- Particulate Matter promotes the reaction [the compound affects the expression of IER3 mRNA] (PMID 17655762)
- Vehicle Emissions promotes the reaction [the compound affects the expression of IER3 mRNA] (PMID 17655762)
- the compound promotes the reaction [Particulate Matter affects the expression of IFITM3 mRNA] (PMID 17655762)
- the compound promotes the reaction [Vehicle Emissions affects the expression of IFITM3 mRNA] (PMID 17655762)
- Particulate Matter promotes the reaction [the compound affects the expression of IFITM3 mRNA] (PMID 17655762)
- Vehicle Emissions promotes the reaction [the compound affects the expression of IFITM3 mRNA] (PMID 17655762)
- the compound inhibits the reaction [Lipopolysaccharides results in increased expression of IFNB1 mRNA] (PMID 26861016)
- the compound promotes the reaction [Particulate Matter affects the expression of IL11 mRNA] (PMID 17655762)
- the compound promotes the reaction [Vehicle Emissions affects the expression of IL11 mRNA] (PMID 17655762)
- Particulate Matter promotes the reaction [the compound affects the expression of IL11 mRNA] (PMID 17655762)
- Vehicle Emissions promotes the reaction [the compound affects the expression of IL11 mRNA] (PMID 17655762)
- the compound promotes the reaction [Particulate Matter affects the expression of INHBA mRNA] (PMID 17655762)
- the compound promotes the reaction [Vehicle Emissions affects the expression of INHBA mRNA] (PMID 17655762)
- Particulate Matter promotes the reaction [the compound affects the expression of INHBA mRNA] (PMID 17655762)
- Vehicle Emissions promotes the reaction [the compound affects the expression of INHBA mRNA] (PMID 17655762)
- the compound promotes the reaction [Particulate Matter affects the expression of ITGB3BP mRNA] (PMID 17655762)
- the compound promotes the reaction [Vehicle Emissions affects the expression of ITGB3BP mRNA] (PMID 17655762)
- Particulate Matter promotes the reaction [the compound affects the expression of ITGB3BP mRNA] (PMID 17655762)
- Vehicle Emissions promotes the reaction [the compound affects the expression of ITGB3BP mRNA] (PMID 17655762)
- the compound promotes the reaction [Particulate Matter affects the expression of LAMA5 mRNA] (PMID 17655762)
- the compound promotes the reaction [Vehicle Emissions affects the expression of LAMA5 mRNA] (PMID 17655762)
- Particulate Matter promotes the reaction [the compound affects the expression of LAMA5 mRNA] (PMID 17655762)
- Vehicle Emissions promotes the reaction [the compound affects the expression of LAMA5 mRNA] (PMID 17655762)
- the compound promotes the reaction [Particulate Matter affects the expression of LOXL2 mRNA] (PMID 17655762)
- the compound promotes the reaction [Vehicle Emissions affects the expression of LOXL2 mRNA] (PMID 17655762)
- Particulate Matter promotes the reaction [the compound affects the expression of LOXL2 mRNA] (PMID 17655762)
- Vehicle Emissions promotes the reaction [the compound affects the expression of LOXL2 mRNA] (PMID 17655762)
- the compound promotes the reaction [Particulate Matter affects the expression of LTA4H mRNA] (PMID 17655762)
- the compound promotes the reaction [Vehicle Emissions affects the expression of LTA4H mRNA] (PMID 17655762)
- Particulate Matter promotes the reaction [the compound affects the expression of LTA4H mRNA] (PMID 17655762)
- Vehicle Emissions promotes the reaction [the compound affects the expression of LTA4H mRNA] (PMID 17655762)
- the compound promotes the reaction [Particulate Matter affects the expression of LY96 mRNA] (PMID 17655762)
- the compound promotes the reaction [Vehicle Emissions affects the expression of LY96 mRNA] (PMID 17655762)
- Particulate Matter promotes the reaction [the compound affects the expression of LY96 mRNA] (PMID 17655762)
- Vehicle Emissions promotes the reaction [the compound affects the expression of LY96 mRNA] (PMID 17655762)
- the compound promotes the reaction [Particulate Matter affects the expression of MFGE8 mRNA] (PMID 17655762)
- the compound promotes the reaction [Vehicle Emissions affects the expression of MFGE8 mRNA] (PMID 17655762)
- Particulate Matter promotes the reaction [the compound affects the expression of MFGE8 mRNA] (PMID 17655762)
- Vehicle Emissions promotes the reaction [the compound affects the expression of MFGE8 mRNA] (PMID 17655762)
- the compound promotes the reaction [Particulate Matter affects the expression of MGST1 mRNA] (PMID 17655762)
- the compound promotes the reaction [Vehicle Emissions affects the expression of MGST1 mRNA] (PMID 17655762)
- Particulate Matter promotes the reaction [the compound affects the expression of MGST1 mRNA] (PMID 17655762)
- Vehicle Emissions promotes the reaction [the compound affects the expression of MGST1 mRNA] (PMID 17655762)
- the compound promotes the reaction [Particulate Matter affects the expression of MICA mRNA] (PMID 17655762)
- the compound promotes the reaction [Vehicle Emissions affects the expression of MICA mRNA] (PMID 17655762)
- Particulate Matter promotes the reaction [the compound affects the expression of MICA mRNA] (PMID 17655762)
- Vehicle Emissions promotes the reaction [the compound affects the expression of MICA mRNA] (PMID 17655762)
- the compound promotes the reaction [Particulate Matter affects the expression of MICB mRNA] (PMID 17655762)
- the compound promotes the reaction [Vehicle Emissions affects the expression of MICB mRNA] (PMID 17655762)
- Particulate Matter promotes the reaction [the compound affects the expression of MICB mRNA] (PMID 17655762)
- Vehicle Emissions promotes the reaction [the compound affects the expression of MICB mRNA] (PMID 17655762)
- the compound promotes the reaction [Particulate Matter affects the expression of MIF mRNA] (PMID 17655762)
- the compound promotes the reaction [Vehicle Emissions affects the expression of MIF mRNA] (PMID 17655762)
- Particulate Matter promotes the reaction [the compound affects the expression of MIF mRNA] (PMID 17655762)
- Vehicle Emissions promotes the reaction [the compound affects the expression of MIF mRNA] (PMID 17655762)
- the compound promotes the reaction [Particulate Matter affects the expression of MKLN1 mRNA] (PMID 17655762)
- the compound promotes the reaction [Vehicle Emissions affects the expression of MKLN1 mRNA] (PMID 17655762)
- Particulate Matter promotes the reaction [the compound affects the expression of MKLN1 mRNA] (PMID 17655762)
- Vehicle Emissions promotes the reaction [the compound affects the expression of MKLN1 mRNA] (PMID 17655762)
- the compound promotes the reaction [Particulate Matter affects the expression of NDUFA13 mRNA] (PMID 17655762)
- the compound promotes the reaction [Vehicle Emissions affects the expression of NDUFA13 mRNA] (PMID 17655762)
- Particulate Matter promotes the reaction [the compound affects the expression of NDUFA13 mRNA] (PMID 17655762)
- Vehicle Emissions promotes the reaction [the compound affects the expression of NDUFA13 mRNA] (PMID 17655762)
- the compound promotes the reaction [Particulate Matter affects the expression of NFIL3 mRNA] (PMID 17655762)
- the compound promotes the reaction [Vehicle Emissions affects the expression of NFIL3 mRNA] (PMID 17655762)
- Particulate Matter promotes the reaction [the compound affects the expression of NFIL3 mRNA] (PMID 17655762)
- Vehicle Emissions promotes the reaction [the compound affects the expression of NFIL3 mRNA] (PMID 17655762)
- the compound promotes the reaction [Particulate Matter affects the expression of NFKB1 mRNA] (PMID 17655762)
- the compound promotes the reaction [Vehicle Emissions affects the expression of NFKB1 mRNA] (PMID 17655762)
- Particulate Matter promotes the reaction [the compound affects the expression of NFKB1 mRNA] (PMID 17655762)
- Vehicle Emissions promotes the reaction [the compound affects the expression of NFKB1 mRNA] (PMID 17655762)
- the compound promotes the reaction [Particulate Matter affects the expression of NFKBIZ mRNA] (PMID 17655762)

Compound: oxidized-L-alpha-1-palmitoyl-2-arachidonoyl-sn-glycero-3-phosphorylcholine (MeSH C472349)
